UMP biosynthesis via de novo pathway in Burkholderia mallei (strain SAVP1)

Class: Pyrimidine metabolism

Sub-pathway: (S)-dihydroorotate from bicarbonate
Step 2 of 3: Aspartate carbamoyltransferase catalytic subunit, gene pyrB (BMASAVP1_A0919), UniProt A1V206, EC 2.1.3.2
  carbamoyl phosphate + L-aspartate = N-carbamoyl-L-aspartate + phosphate + H(+) [RHEA:20013]
  Evidence for the pathway: by sequence model

Sub-pathway: orotate from (S)-dihydroorotate (quinone route)
Step 1 of 1: Dihydroorotate dehydrogenase (quinone), gene pyrD (BMASAVP1_A1736), UniProt A1V4A5, EC 1.3.5.2
  (S)-dihydroorotate + a quinone = orotate + a quinol [RHEA:30187]
  Cofactors: FMN
  Location: Cell membrane; Peripheral membrane protein
  Evidence for the pathway: by sequence model
